Curated chemical-gene interactions, Comparative Toxicogenomics Database
Organism: Coturnix coturnix

Effects on cell and tissue processes:
- [Diethylhexyl Phthalate results in increased glutathione metabolic process] which results in decreased abundance of the compound, in Myocytes, Cardiac (PMID 35032567)

Compound: Glutathione (MeSH D005978)
